S-Adenosyl-L-methionine + 20-Methyl-21,22-didehydro-20,21-dihydrobotryococcene <=> S-Adenosyl-L-homocysteine + 3,20-Dimethyl-1,2,21,22-tetradehydro-2,3,20,21-tetrahydrobotryococcene
KEGG reaction R10198

## Equation
S-Adenosyl-L-methionine + 20-Methyl-21,22-didehydro-20,21-dihydrobotryococcene <=> S-Adenosyl-L-homocysteine + 3,20-Dimethyl-1,2,21,22-tetradehydro-2,3,20,21-tetrahydrobotryococcene

## Compounds
- S-Adenosyl-L-methionine (C00019, C15H22N6O5S)
- S-Adenosyl-L-homocysteine (C00021, C14H20N6O5S)
- 20-Methyl-21,22-didehydro-20,21-dihydrobotryococcene (C20434, C31H52)
- 3,20-Dimethyl-1,2,21,22-tetradehydro-2,3,20,21-tetrahydrobotryococcene (C20435, C32H54)

## Substrate-product pairs
- S-Adenosyl-L-methionine / S-Adenosyl-L-homocysteine (RC00003)
- 20-Methyl-21,22-didehydro-20,21-dihydrobotryococcene / 3,20-Dimethyl-1,2,21,22-tetradehydro-2,3,20,21-tetrahydrobotryococcene (RC02680)

## Enzymes
- botryococcene C-methyltransferase (EC 2.1.1.263)

## Comment
- the second step of two-step reaction (see R10199, R10197+R10198)

## Cross-references
- RHEA: 34666
